Ortholog: SRP-independent targeting protein 2
KEGG ortholog K27164
Symbol: SND2, TMEM208

Pathways:
* Protein export (map03060)

Functional classification:
* KEGG Orthology (KO) > Brite Hierarchies > Protein families: signaling and cellular processes > Transporters
* Transporters > Other transporters > Others

Genes in model organisms:
* Homo sapiens (human): TMEM208
* Mus musculus (house mouse): Tmem208
* Drosophila melanogaster (fruit fly): CG8320
* Caenorhabditis elegans (nematode): tmem-208
* Saccharomyces cerevisiae (budding yeast): SND2
* Arabidopsis thaliana (thale cress): AT2G23940, AT4G30500
* Rattus norvegicus (rat): Tmem208
* Danio rerio (zebrafish): tmem208
* Schizosaccharomyces pombe (fission yeast): snd2
* Oryza sativa japonica (Japanese rice): 4330253

Cross-references:
* TC: 9.A.64.1 9.B.26.1

References:
* Aviram N et al. The SND proteins constitute an alternative targeting route to the endoplasmic reticulum. Nature 540:134-138 (2016) PMID:27905431
* Zhao Y et al. Transmembrane protein 208: a novel ER-localized protein that regulates autophagy and ER stress. PLoS One 8:e64228 (2013) PMID:23691174
